# DEP domain-containing mTOR-interacting protein
KEGG ortholog K20402
Symbol: DEPTOR

Pathways:
- Autophagy - animal (map04140)
- Lysosome (map04142)
- mTOR signaling pathway (map04150)
- Integrated stress response (ISR) signaling pathway (map04156)

Functional classification:
- KEGG Orthology (KO) > Brite Hierarchies > Protein families: genetic information processing > Membrane trafficking
- Membrane trafficking > Autophagy > Other autophagy associated proteins > mTORC1 complex
- Membrane trafficking > Autophagy > Other autophagy associated proteins > mTORC2 complex

Genes in model organisms:
- Homo sapiens (human): DEPTOR
- Mus musculus (house mouse): Deptor
- Rattus norvegicus (rat): Deptor
- Danio rerio (zebrafish): si:dkeyp-97e7.9, deptor

References:
- Peterson TR et al. DEPTOR is an mTOR inhibitor frequently overexpressed in multiple myeloma cells and required for their survival. Cell 137:873-86 (2009) doi:10.1016/j.cell.2009.03.046
